Organism: Mus musculus

Receptors in cell-cell communication lists:
Cd8a (T-cell surface glycoprotein CD8 alpha chain): listed by CellChatDB v2; MHC-I signalling; cell-cell contact; KEGG: mmu04514
Cd8b1: listed by CellChatDB v2; MHC-I signalling; cell-cell contact; KEGG: mmu04514

Ligand: H2-M9